Organism: Homo sapiens
Category: Metabolic

Summary
Pseudoephedrine is a drug taken orally in cold and sinus medication or allergy medication. It is swallowed as a pill where it is digested then absorbed through the epithelial cells of the intestine without a transporter. Pseudoephedrine is a BSC class 1 compound, and therefore has high permiability and is able to pass through the membranes of the intestine and liver. It travels through the blood stream where only a small portion of Pseudoephedrine is metabolized in the liver. It is N-demethylated by Cytochrome P450 1A2 into the inactive metabolite Norpseudoephedrine. Both Pseudoephedrine and Norpseudoephedrine travel to the kidney where 55%-75% of the dose are excreted in the urine as unchanged Pseudoephedrine.

Proteins
Cytochrome P450 1A2 (CYP1A2, P05177)

Compounds and other labels in the diagram
Pseudoephedrine

References
PMID 23440549, PMID 29126136, PMID 2575218, PMID 3755823, PMID 3462722

Pathway: Pseudoephedrine Metabolism (SMP0125256, PW126800)